Target: TRPV4
Organism: Homo sapiens
Identifier: Q9HBA0
Protein name: Transient receptor potential cation channel subfamily V member 4

Regulation collected from pathway and interaction resources:
PKD2 (Polycystin-2) activates TRPV4 [TRIP; PMID 18695040, 20682256, 22518003, 23977387, 25114176]
SRC (Proto-oncogene tyrosine-protein kinase Src) activates TRPV4 [HPRD, Li2012, NetworKIN, PhosphoPoint, REACH, Sparser, TRIP; PMID 12538589, 17570479, 15268627, 28295351, 19033444]
TRPC1 (Short transient receptor potential channel 1) activates TRPV4 [TRIP; PMID 20093626, 20705915, 21871867, 25114176, 25139746]
SGK1 (Serine/threonine-protein kinase Sgk1) activates TRPV4 [REACH, RLIMS-P, SIGNOR, Sparser; PMID 22101010, 25972993, 28187982]
CALM1 (Calmodulin-1) activates TRPV4 [HPRD, TRIP; PMID 12724311, 21837266]
CALM2 (Calmodulin-2) activates TRPV4 [TRIP; PMID 12724311, 21837266]
CALM3 (Calmodulin-3) activates TRPV4 [TRIP; PMID 12724311, 21837266]
FYN (Tyrosine-protein kinase Fyn) activates TRPV4 [HPRD, PhosphoPoint, SPIKE, TRIP; PMID 12538589, 16713569]
ITPR3 (Inositol 1,4,5-trisphosphate-gated calcium channel ITPR3) activates TRPV4 [TRIP; PMID 18378772, 18826956]
LYN (Tyrosine-protein kinase Lyn) activates TRPV4 [HPRD, HPRD-phos, PhosphoPoint, PhosphoSite, TRIP, iPTMnet, phosphoELM; PMID 12538589, 18234883]
PACSIN3 (Protein kinase C and casein kinase substrate in neurons protein 3) activates TRPV4 [HPRD, TRIP; PMID 16627472, 18174177]
PRKCD (Protein kinase C delta type) acts on TRPV4 [PhosphoSite, iPTMnet, phosphoELM; PMID 19661060, 26289129]
HCK (Tyrosine-protein kinase HCK) activates TRPV4 [HPRD, PhosphoPoint, TRIP; PMID 12538589]
ITCH (E3 ubiquitin-protein ligase Itchy homolog) inhibits (majority of sources) or activates TRPV4 [HPRD, SIGNOR, Wang; PMID 17110928]
LCK (Tyrosine-protein kinase Lck) activates TRPV4 [HPRD, PhosphoPoint, TRIP; PMID 12538589]
MAP7 (Ensconsin) activates TRPV4 [HPRD, Lit-BM-17, TRIP; PMID 14517216]
OS9 (Protein OS-9) activates (majority of sources) or inhibits TRPV4 [HPRD, SIGNOR, TRIP; PMID 17932042]
PRKCA (Protein kinase C alpha type) activates TRPV4 [KEGG, SIGNOR, iPTMnet; PMID 19661060]
YES1 (Tyrosine-protein kinase Yes) activates TRPV4 [HPRD, PhosphoPoint, TRIP; PMID 12538589]
Signalling regulators without a cited paper, each activates TRPV4: PRKACA [KEGG, PhosphoSite, iPTMnet, phosphoELM]
PGR (Progesterone receptor) induces transcription of TRPV4 [ExTRI, GEREDB, NTNU.Curated; PMID 19701771]
23630211 activates TRPV4 [SIGNOR; PMID 23021218]
Phosphorylation at Ser162 by PRKCA [SIGNOR; PMID 19661060]; PRKCD [PhosphoSite, phosphoELM]
Phosphorylation at Thr175 by PRKCA [SIGNOR; PMID 19661060]; PRKCD [PhosphoSite, phosphoELM]
Phosphorylation at Ser189 by PRKCA [SIGNOR; PMID 19661060]; PRKCD [PhosphoSite, phosphoELM]
Phosphorylation at Tyr253 by LYN [HPRD, KEA, phosphoELM; PMID 12538589]
Phosphorylation at Ser824 by SGK1 [PhosphoSite, REACH, RLIMS-P, SIGNOR, Sparser; PMID 22101010, 25972993, 28187982]; PRKACA [PhosphoSite, phosphoELM]
Binding partners, no direction known: TRPV4 [HINT, HPRD, Lit-BM-17; PMID 16293632, 22702953, 26146187, 37353478, 37353484, 38659239]

Intercellular roles and location: cell surface, extracellular, intracellular, ion channel, peripheral, plasma membrane, receptor, transmembrane, transporter